OR4D2: pathway-derived functional interactions
Reactome functional interaction network. Organism: Homo sapiens.

OR4D2 is functionally linked, without direction, to [same complex, shared input] GNAL, GNB1, GNG13.